Tyrosine, Tryptophan, and Phenylalanine Metabolism in Escherichia coli BL21(DE3)
Subsystem of iECD_1391, a genome-scale metabolic model of Escherichia coli BL21(DE3). It holds 23 reactions and 24 genes.

- D-Erythrose 4-phosphate + H2O + Phosphoenolpyruvate => 2-Dehydro-3-deoxy-D-arabino-heptonate 7-phosphate + Phosphate in the cytosol. 3-deoxy-D-arabino-heptulosonate 7-phosphate synthetase (EC 2.5.1.54), encoded by aroF or aroG or aroH.
- 2-Dehydro-3-deoxy-D-arabino-heptonate 7-phosphate => 3-Dehydroquinate + Phosphate in the cytosol. 3-dehydroquinate synthase (EC 4.2.3.4), encoded by aroB.
- 3-Dehydroquinate => 3-Dehydroshikimate + H2O in the cytosol. 3-dehydroquinate dehydratase, irreversible (EC 4.2.1.10), encoded by aroD.
- 3-Dehydroshikimate + H+ + NADPH <=> NADP+ + Shikimate in the cytosol. Shikimate dehydrogenase (EC 1.1.1.25, 1.1.1.282), encoded by ydiB or aroE.
- ATP + Shikimate => ADP + H+ + Shikimate 5-phosphate in the cytosol. Shikimate kinase (EC 2.7.1.71), encoded by aroK or aroL.
- Phosphoenolpyruvate + Shikimate 5-phosphate <=> 5-O-(1-Carboxyvinyl)-3-phosphoshikimate + Phosphate in the cytosol. 3-phosphoshikimate 1-carboxyvinyltransferase (EC 2.5.1.19), encoded by aroA.
- 5-O-(1-Carboxyvinyl)-3-phosphoshikimate => Chorismate + Phosphate in the cytosol. Chorismate synthase (EC 4.2.3.5), encoded by aroC.
- Chorismate + L-Glutamine => Anthranilate + L-Glutamate + H+ + Pyruvate in the cytosol. Anthranilate synthase (EC 4.1.3.27), encoded by trpD and trpE.
- Acetyl-CoA + Anthranilate => N-Acetylanthranilate + CoA in the cytosol. Acetyl-CoA:anthranilate acetyltransferase, encoded by nhoA.
- Anthranilate + 5-Phospho-alpha-D-ribose 1-diphosphate => Diphosphate + N-(5-Phospho-D-ribosyl)anthranilate in the cytosol. Anthranilate phosphoribosyltransferase (EC 2.4.2.18), encoded by trpD.
- N-(5-Phospho-D-ribosyl)anthranilate => 1-(2-Carboxyphenylamino)-1-deoxy-D-ribulose 5-phosphate in the cytosol. Phosphoribosylanthranilate isomerase (irreversible) (EC 5.3.1.24), encoded by trpC.
- 1-(2-Carboxyphenylamino)-1-deoxy-D-ribulose 5-phosphate + H+ => C'-(3-Indolyl)-glycerol 3-phosphate + CO2 + H2O in the cytosol. Indole-3-glycerol-phosphate synthase (EC 4.1.1.48), encoded by trpC.
- C'-(3-Indolyl)-glycerol 3-phosphate + L-Serine => Glyceraldehyde 3-phosphate + H2O + L-Tryptophan in the cytosol. Tryptophan synthase (indoleglycerol phosphate) (EC 4.2.1.20), encoded by trpA and trpB.
- H2O + L-Tryptophan <=> Indole + Ammonium + Pyruvate in the cytosol. Tryptophanase (L-tryptophan) (EC 4.1.99.1), encoded by tnaA.
- Indole + L-Serine => H2O + L-Tryptophan in the cytosol. Tryptophan synthase (indole) (EC 4.2.1.122, 4.2.1.20), encoded by trpA and trpB.
- C'-(3-Indolyl)-glycerol 3-phosphate => Glyceraldehyde 3-phosphate + Indole in the cytosol. Tryptophan synthase (indoleglycerol phosphate) (EC 4.1.2.8, 4.2.1.20), encoded by trpA and trpB.
- 2-Oxoglutarate + L-Phenylalanine <=> L-Glutamate + Phenylpyruvate in the cytosol. Phenylalanine transaminase (EC 2.6.1.57, 2.6.1.5, 2.6.1.9, 2.6.1.1), encoded by tyrB or aspC or ilvE.
- 2-Oxoglutarate + L-Tyrosine <=> 3-(4-Hydroxyphenyl)pyruvate + L-Glutamate in the cytosol. Tyrosine transaminase (EC 2.6.1.57, 2.6.1.5, 2.6.1.9, 2.6.1.1), encoded by tyrB or aspC.
- Chorismate => Prephenate in the cytosol. Chorismate mutase (EC 5.4.99.5), encoded by pheA or tyrA.
- NAD+ + Prephenate => 3-(4-Hydroxyphenyl)pyruvate + CO2 + NADH in the cytosol. Prephenate dehydrogenase (EC 1.3.1.12), encoded by tyrA.
- H+ + Prephenate => CO2 + H2O + Phenylpyruvate in the cytosol. Prephenate dehydratase (EC 4.2.1.91, 4.2.1.51), encoded by pheA.
- NAD+ + Quinate <=> 3-Dehydroquinate + 2 H+ + NADH in the cytosol. Quinate dehydrogenase (EC 1.1.1.24, 1.1.1.282), encoded by ydiB.
- H2O + Phosphotyrosine => Phosphate + L-Tyrosine in the periplasm. Phospho-L-tyrosine phosphatase (periplasmic), encoded by aphA.

Genes: nhoA, trpD, trpE, pheA, tyrA, aroC, aroF, aroG, aroH, aroB, aroD, trpC, tyrB, aspC, ilvE, aroA, ydiB, aroE, aroK, aroL, tnaA, trpA, trpB, aphA